Functions of extracellular S100A4 protein
Extracellular S100A4 as a key player in fibrotic diseases. Zhenzhen Li, et al. J Cell Mol Med. 2020 Jun;24(11):5973-5983. PMC7294136, F1

Functions of extracellular S100A4 protein. S100A4 can be released into the extracellular space by fibroblasts, macrophages, lymphocytes and myeloid cells. The expression of extracellular S100A4 leads to increased phosphorylation of ERK1/2 and activation of NF‐κB through the RAGE‐dependent regulation, which is associated with cell motility, invasion, cell survival and inflammation. The consequent sustained release of pro‐inflammatory cytokines and MMPs promote angiogenesis. Besides, extracellular S100A4 interacted with RAGE exerts an inhibitory effect on autophagy through activating β‐catenin signalling pathway. On the other hand, extracellular S100A4 activates TLR4/ERK1/2 pathway to abrogate caspase‐9‐dependent apoptosis. Meanwhile, extracellular S100A4 induces inflammatory response partly mediated by TLR4 and through the activation of NF‐κB axis, the kinases p38 and ERK1/2. In addition, extracellular S100A4 increases the expression of α‐SMA through activating of c‐Myb and S1P pathway. Extracellular S100A4 also can affect T cell differentiation by the alteration of T cell polarization balance toward the Th2 phenotype. RAGE, receptor for advanced glycosylation end products; TLR4, Toll‐like receptor 4; MMPs, matrix metalloproteinases; ERK1/2, extracellular signal‐regulated kinase; NF‐κB, nuclear factor kappa‐light‐chain‐enhancer of activated B cells；S1P, sphingosine‐1‐phosphate; α‐SMA, α‐smooth muscle actin

Candidate Homo sapiens genes, from OCR of the figure and alias matching: S100A4, TLR4, CTNNB1
